Ortholog: NAD-dependent protein deacetylase sirtuin 6
KEGG ortholog K11416
Symbol: SIRT6, SIR2L6
EC: 2.3.1.286

[Reactions catalysed]
  NAD+ + Histone N6-acetyl-L-lysine + H2O <=> Nicotinamide + Histone-L-lysine + O-Acetyl-ADP-ribose + H+ (R10633)
  NAD+ + Protein N6-acetyl-L-lysine + H2O <=> Nicotinamide + Protein lysine + O-Acetyl-ADP-ribose + H+ (R10634)

[Pathways]
  Nicotinate and nicotinamide metabolism (map00760)
  Metabolic pathways (map01100)
  Thermogenesis (map04714)
  Central carbon metabolism in cancer (map05230)

[Functional classification]
  KEGG Orthology (KO) > Brite Hierarchies > Protein families: genetic information processing > Chromosome and associated proteins
  Enzymes > 2. Transferases > 2.3  Acyltransferases > 2.3.1  Transferring groups other than aminoacyl groups > 2.3.1.286  protein acetyllysine N-acetyltransferase
  Chromosome and associated proteins > Eukaryotic type > Histone modification proteins > HDACs (histone deacetylases) > SIRTs (sirtuins, class III HDACs)

[Genes in model organisms]
  Homo sapiens (human): SIRT6
  Mus musculus (house mouse): Sirt6
  Drosophila melanogaster (fruit fly): Sirt6
  Caenorhabditis elegans (nematode): sir-2.4
  Arabidopsis thaliana (thale cress): SRT1
  Rattus norvegicus (rat): Sirt6
  Danio rerio (zebrafish): sirt6
  Oryza sativa japonica (Japanese rice): 4335342

[Cross-references]
  GO: 0034979

[References]
  Kaidi A et al. Human SIRT6 promotes DNA end resection through CtIP deacetylation. Science 329:1348-53 (2010) doi:10.1126/science.1192049
  Frye RA. Phylogenetic classification of prokaryotic and eukaryotic Sir2-like proteins. Biochem Biophys Res Commun 273:793-8 (2000) doi:10.1006/bbrc.2000.3000
